TORC2 complex
Organism: Drosophila melanogaster
Complex Portal accession: CPX-2269

Serine/threonine protein kinase complex that regulates cellular processes including cell growth, survival and organization of the cytoskeleton in response to hormones and growth factors. Lst8 is a non-essential component of the TORC2 complex.

Gene Ontology: protein serine/threonine kinase activity (GO:0004674); TORC2 signaling (GO:0038203); TORC2 complex (GO:0031932)

Components:
1. Sin1 (Stress-activated map kinase-interacting protein 1, UniProt Q9V719)
2. mTor (Serine/threonine-protein kinase mTor, UniProt Q9VK45)
3. rictor (UniProt Q9VWJ6)
4. Lst8 (Protein LST8 homolog, UniProt Q9W328)

EC: 2.7.11.1
Rhea reactions: RHEA:17989, RHEA:46608
Evidence: biological system reconstruction evidence based on inference from background scientific knowledge used in manual assertion (ECO:0005547)
References: PMID 22493059